Ionomycin (part 11 of 18)
Oryctolagus cuniculus, Comparative Toxicogenomics Database, MeSH D015759

- [Tetradecanoylphorbol Acetate co-treated with Ionomycin] affects the expression of NEK2 mRNA (PMID 25613284)
- [Tetradecanoylphorbol Acetate co-treated with Ionomycin] results in increased expression of NEK3 mRNA (PMID 25613284)
- [Tetradecanoylphorbol Acetate co-treated with Ionomycin] results in increased expression of NEK6 mRNA (PMID 25613284)
- [Tetradecanoylphorbol Acetate co-treated with Ionomycin] results in decreased expression of NEK8 mRNA (PMID 25613284)
- [Tetradecanoylphorbol Acetate co-treated with Ionomycin] results in decreased expression of NELFCD mRNA (PMID 25613284)
- [Tetradecanoylphorbol Acetate co-treated with Ionomycin] results in increased expression of NELFE mRNA (PMID 25613284)
- [Tetradecanoylphorbol Acetate co-treated with Ionomycin] affects the expression of NENF mRNA (PMID 25613284)
- [Tetradecanoylphorbol Acetate co-treated with Ionomycin] results in decreased expression of NET1 mRNA (PMID 25613284)
- [Tetradecanoylphorbol Acetate co-treated with Ionomycin] results in decreased expression of NEURL1 mRNA (PMID 25613284)
- [Tetradecanoylphorbol Acetate co-treated with Ionomycin] results in decreased expression of NFAM1 mRNA (PMID 25613284)
- [Tetradecanoylphorbol Acetate co-treated with Ionomycin] results in increased expression of NFAT5 mRNA (PMID 25613284)
- [Tetradecanoylphorbol Acetate co-treated with Ionomycin] results in increased expression of NFATC1 mRNA (PMID 25613284)
- [Tetradecanoylphorbol Acetate co-treated with Ionomycin] results in decreased expression of NFATC3 mRNA (PMID 25613284)
- [Tetradecanoylphorbol Acetate co-treated with Ionomycin] results in decreased expression of NFE2L2 mRNA (PMID 25613284)
- [Tetradecanoylphorbol Acetate co-treated with Ionomycin] results in increased expression of NFIB mRNA (PMID 25613284)
- [Tetradecanoylphorbol Acetate co-treated with Ionomycin] results in increased expression of NFIL3 mRNA (PMID 25613284)
- [Tetradecanoylphorbol Acetate co-treated with Ionomycin] results in increased expression of NFKB1 mRNA (PMID 25613284)
- [Tetradecanoylphorbol Acetate co-treated with Ionomycin] results in decreased expression of NFKBIA mRNA (PMID 25613284)
- [Tetradecanoylphorbol Acetate co-treated with Ionomycin] results in increased expression of NFKBIB mRNA (PMID 25613284)
- [Tetradecanoylphorbol Acetate co-treated with Ionomycin] results in increased expression of NFKBID mRNA (PMID 25613284)
- [Tetradecanoylphorbol Acetate co-treated with Ionomycin] results in decreased expression of NFKBIL1 mRNA (PMID 25613284)
- [Tetradecanoylphorbol Acetate co-treated with Ionomycin] affects the expression of NFKBIZ mRNA (PMID 25613284)
- [Tetradecanoylphorbol Acetate co-treated with Ionomycin] results in increased expression of NFS1 mRNA (PMID 25613284)
- [Tetradecanoylphorbol Acetate co-treated with Ionomycin] results in increased expression of NFU1 mRNA (PMID 25613284)
- [Tetradecanoylphorbol Acetate co-treated with Ionomycin] results in decreased expression of NFXL1 mRNA (PMID 25613284)
- [Tetradecanoylphorbol Acetate co-treated with Ionomycin] results in increased expression of NFYB mRNA (PMID 25613284)
- [Tetradecanoylphorbol Acetate co-treated with Ionomycin] results in increased expression of NGDN mRNA (PMID 25613284)
- [Tetradecanoylphorbol Acetate co-treated with Ionomycin] results in decreased expression of NGLY1 mRNA (PMID 25613284)
- [Tetradecanoylphorbol Acetate co-treated with Ionomycin] results in increased expression of NHERF1 mRNA (PMID 25613284)
- [Tetradecanoylphorbol Acetate co-treated with Ionomycin] results in decreased expression of NHSL1 mRNA (PMID 25613284)
- [Tetradecanoylphorbol Acetate co-treated with Ionomycin] results in decreased expression of NIBAN1 mRNA (PMID 25613284)
- [Tetradecanoylphorbol Acetate co-treated with Ionomycin] results in decreased expression of NIBAN2 mRNA (PMID 25613284)
- [Tetradecanoylphorbol Acetate co-treated with Ionomycin] results in decreased expression of NICN1 mRNA (PMID 25613284)
- [Tetradecanoylphorbol Acetate co-treated with Ionomycin] results in increased expression of NID2 mRNA (PMID 25613284)
- [Tetradecanoylphorbol Acetate co-treated with Ionomycin] results in increased expression of NIF3L1 mRNA (PMID 25613284)
- [Tetradecanoylphorbol Acetate co-treated with Ionomycin] results in decreased expression of NIN mRNA (PMID 25613284)
- [Tetradecanoylphorbol Acetate co-treated with Ionomycin] results in increased expression of NIP7 mRNA (PMID 25613284)
- [Tetradecanoylphorbol Acetate co-treated with Ionomycin] results in decreased expression of NIPAL2 mRNA (PMID 25613284)
- [Tetradecanoylphorbol Acetate co-treated with Ionomycin] results in decreased expression of NIPAL3 mRNA (PMID 25613284)
- [Tetradecanoylphorbol Acetate co-treated with Ionomycin] results in decreased expression of NIPBL mRNA (PMID 25613284)
- [Tetradecanoylphorbol Acetate co-treated with Ionomycin] results in decreased expression of NIPSNAP1 mRNA (PMID 25613284)
- [Tetradecanoylphorbol Acetate co-treated with Ionomycin] results in decreased expression of NISCH mRNA (PMID 25613284)
- [Tetradecanoylphorbol Acetate co-treated with Ionomycin] results in decreased expression of NIT1 mRNA (PMID 25613284)
- [Tetradecanoylphorbol Acetate co-treated with Ionomycin] results in decreased expression of NKIRAS1 mRNA (PMID 25613284)
- [Tetradecanoylphorbol Acetate co-treated with Ionomycin] results in increased expression of NKRF mRNA (PMID 25613284)
- [Tetradecanoylphorbol Acetate co-treated with Ionomycin] results in increased expression of NKX2-8 mRNA (PMID 25613284)
- [Tetradecanoylphorbol Acetate co-treated with Ionomycin] results in increased expression of NLE1 mRNA (PMID 25613284)
- [Tetradecanoylphorbol Acetate co-treated with Ionomycin] results in increased expression of NLN mRNA (PMID 25613284)
- [Tetradecanoylphorbol Acetate co-treated with Ionomycin] results in increased expression of NLRC5 mRNA (PMID 25613284)
- [Tetradecanoylphorbol Acetate co-treated with Ionomycin] results in decreased expression of NLRP3 mRNA (PMID 25613284)
- [Tetradecanoylphorbol Acetate co-treated with Ionomycin] results in increased expression of NMD3 mRNA (PMID 25613284)
- [Tetradecanoylphorbol Acetate co-treated with Ionomycin] results in increased expression of NME2 mRNA (PMID 25613284)
- [Tetradecanoylphorbol Acetate co-treated with Ionomycin] results in decreased expression of NMI mRNA (PMID 25613284)
- [Tetradecanoylphorbol Acetate co-treated with Ionomycin] results in increased expression of NMT2 mRNA (PMID 25613284)
- [Tetradecanoylphorbol Acetate co-treated with Ionomycin] results in increased expression of NMU mRNA (PMID 25613284)
- [Tetradecanoylphorbol Acetate co-treated with Ionomycin] results in decreased expression of NNT mRNA (PMID 25613284)
- [Tetradecanoylphorbol Acetate co-treated with Ionomycin] results in increased expression of NOB1 mRNA (PMID 25613284)
- [Tetradecanoylphorbol Acetate co-treated with Ionomycin] results in increased expression of NOC2L mRNA (PMID 25613284)
- [Tetradecanoylphorbol Acetate co-treated with Ionomycin] results in increased expression of NOC3L mRNA (PMID 25613284)
- [Tetradecanoylphorbol Acetate co-treated with Ionomycin] results in increased expression of NOC4L mRNA (PMID 25613284)
- [Tetradecanoylphorbol Acetate co-treated with Ionomycin] results in increased expression of NOCT mRNA (PMID 25613284)
- [Tetradecanoylphorbol Acetate co-treated with Ionomycin] results in increased expression of NOL10 mRNA (PMID 25613284)
- [Tetradecanoylphorbol Acetate co-treated with Ionomycin] results in increased expression of NOL11 mRNA (PMID 25613284)
- [Tetradecanoylphorbol Acetate co-treated with Ionomycin] results in increased expression of NOL12 mRNA (PMID 25613284)
- [Tetradecanoylphorbol Acetate co-treated with Ionomycin] results in increased expression of NOL7 mRNA (PMID 25613284)
- [Tetradecanoylphorbol Acetate co-treated with Ionomycin] results in increased expression of NOL9 mRNA (PMID 25613284)
- [Tetradecanoylphorbol Acetate co-treated with Ionomycin] results in increased expression of NOLC1 mRNA (PMID 25613284)
- [Tetradecanoylphorbol Acetate co-treated with Ionomycin] results in increased expression of NOM1 mRNA (PMID 25613284)
- [Tetradecanoylphorbol Acetate co-treated with Ionomycin] results in increased expression of NOP14 mRNA (PMID 25613284)
- [Tetradecanoylphorbol Acetate co-treated with Ionomycin] results in increased expression of NOP2 mRNA (PMID 25613284)
- [Tetradecanoylphorbol Acetate co-treated with Ionomycin] results in increased expression of NOP56 mRNA (PMID 25613284)
- [Tetradecanoylphorbol Acetate co-treated with Ionomycin] results in increased expression of NOP58 mRNA (PMID 25613284)
- [Tetradecanoylphorbol Acetate co-treated with Ionomycin] results in decreased expression of NOS2 mRNA (PMID 25613284)
- [Tetradecanoylphorbol Acetate co-treated with Ionomycin] results in increased expression of NOS3 mRNA (PMID 25613284)
- [Tetradecanoylphorbol Acetate co-treated with Ionomycin] results in decreased expression of NOSTRIN mRNA (PMID 25613284)
- [Tetradecanoylphorbol Acetate co-treated with Ionomycin] results in decreased expression of NOXRED1 mRNA (PMID 25613284)
- [Tetradecanoylphorbol Acetate co-treated with Ionomycin] affects the expression of NPC1 mRNA (PMID 25613284)
- [Tetradecanoylphorbol Acetate co-treated with Ionomycin] results in decreased expression of NPHP4 mRNA (PMID 25613284)
- [Tetradecanoylphorbol Acetate co-treated with Ionomycin] results in decreased expression of NPHS1 mRNA (PMID 25613284)
- [Tetradecanoylphorbol Acetate co-treated with Ionomycin] results in decreased expression of NPL mRNA (PMID 25613284)
- [Tetradecanoylphorbol Acetate co-treated with Ionomycin] results in increased expression of NPM1 mRNA (PMID 25613284)
- [Tetradecanoylphorbol Acetate co-treated with Ionomycin] results in increased expression of NPM3 mRNA (PMID 25613284)
- [Tetradecanoylphorbol Acetate co-treated with Ionomycin] results in decreased expression of NPR2 mRNA (PMID 25613284)
- [Tetradecanoylphorbol Acetate co-treated with Ionomycin] affects the expression of NPRL2 mRNA (PMID 25613284)
- [Tetradecanoylphorbol Acetate co-treated with Ionomycin] results in decreased expression of NPTN mRNA (PMID 25613284)
- [Tetradecanoylphorbol Acetate co-treated with Ionomycin] affects the expression of NQO1 mRNA (PMID 25613284)
- [Tetradecanoylphorbol Acetate co-treated with Ionomycin] results in decreased expression of NR3C1 mRNA (PMID 25613284)
- [Tetradecanoylphorbol Acetate co-treated with Ionomycin] results in increased expression of NR4A1 mRNA (PMID 25613284)
- [Tetradecanoylphorbol Acetate co-treated with Ionomycin] results in increased expression of NR4A2 mRNA (PMID 25613284)
- [Tetradecanoylphorbol Acetate co-treated with Ionomycin] results in increased expression of NR4A3 mRNA (PMID 25613284)
- [Tetradecanoylphorbol Acetate co-treated with Ionomycin] results in decreased expression of NRBP1 mRNA (PMID 25613284)
- [Tetradecanoylphorbol Acetate co-treated with Ionomycin] results in increased expression of NRCAM mRNA (PMID 25613284)
- [Tetradecanoylphorbol Acetate co-treated with Ionomycin] results in decreased expression of NRDE2 mRNA (PMID 25613284)
- [Tetradecanoylphorbol Acetate co-treated with Ionomycin] results in increased expression of NRF1 mRNA (PMID 25613284)
- [Tetradecanoylphorbol Acetate co-treated with Ionomycin] results in decreased expression of NRGN mRNA (PMID 25613284)
- [Tetradecanoylphorbol Acetate co-treated with Ionomycin] results in decreased expression of NRIP1 mRNA (PMID 25613284)
- [Tetradecanoylphorbol Acetate co-treated with Ionomycin] results in decreased expression of NRM mRNA (PMID 25613284)
- [Tetradecanoylphorbol Acetate co-treated with Ionomycin] affects the expression of NRP1 mRNA (PMID 25613284)
- [Tetradecanoylphorbol Acetate co-treated with Ionomycin] results in decreased expression of NRP2 mRNA (PMID 25613284)
- [Tetradecanoylphorbol Acetate co-treated with Ionomycin] results in decreased expression of NSD1 mRNA (PMID 25613284)
- [Tetradecanoylphorbol Acetate co-treated with Ionomycin] results in increased expression of NSD2 mRNA (PMID 25613284)
- [Tetradecanoylphorbol Acetate co-treated with Ionomycin] results in decreased expression of NSD3 mRNA (PMID 25613284)
- [Tetradecanoylphorbol Acetate co-treated with Ionomycin] results in decreased expression of NSF mRNA (PMID 25613284)
- [Tetradecanoylphorbol Acetate co-treated with Ionomycin] results in increased expression of NSFL1C mRNA (PMID 25613284)
- [Tetradecanoylphorbol Acetate co-treated with Ionomycin] results in decreased expression of NSMAF mRNA (PMID 25613284)
- [Tetradecanoylphorbol Acetate co-treated with Ionomycin] results in decreased expression of NSMCE1 mRNA (PMID 25613284)
- [Tetradecanoylphorbol Acetate co-treated with Ionomycin] results in increased expression of NSMCE2 mRNA (PMID 25613284)
- [Tetradecanoylphorbol Acetate co-treated with Ionomycin] results in increased expression of NSMCE4A mRNA (PMID 25613284)
- [Tetradecanoylphorbol Acetate co-treated with Ionomycin] results in increased expression of NSUN3 mRNA (PMID 25613284)
- [Tetradecanoylphorbol Acetate co-treated with Ionomycin] results in increased expression of NSUN4 mRNA (PMID 25613284)
- [Tetradecanoylphorbol Acetate co-treated with Ionomycin] results in decreased expression of NT5C2 mRNA (PMID 25613284)
- [Tetradecanoylphorbol Acetate co-treated with Ionomycin] results in increased expression of NT5C3A mRNA (PMID 25613284)
- [Tetradecanoylphorbol Acetate co-treated with Ionomycin] results in decreased expression of NTAN1 mRNA (PMID 25613284)
- [Tetradecanoylphorbol Acetate co-treated with Ionomycin] results in decreased expression of NTN4 mRNA (PMID 25613284)
- [Tetradecanoylphorbol Acetate co-treated with Ionomycin] results in increased expression of NTPCR mRNA (PMID 25613284)
- [Tetradecanoylphorbol Acetate co-treated with Ionomycin] results in decreased expression of NUAK1 mRNA (PMID 25613284)
- [Tetradecanoylphorbol Acetate co-treated with Ionomycin] results in decreased expression of NUAK2 mRNA (PMID 25613284)
- [Tetradecanoylphorbol Acetate co-treated with Ionomycin] results in decreased expression of NUB1 mRNA (PMID 25613284)
- [Tetradecanoylphorbol Acetate co-treated with Ionomycin] results in increased expression of NUBPL mRNA (PMID 25613284)
- [Tetradecanoylphorbol Acetate co-treated with Ionomycin] results in increased expression of NUDC mRNA (PMID 25613284)
- [Tetradecanoylphorbol Acetate co-treated with Ionomycin] results in increased expression of NUDCD1 mRNA (PMID 25613284)
- [Tetradecanoylphorbol Acetate co-treated with Ionomycin] results in increased expression of NUDCD2 mRNA (PMID 25613284)
- [Tetradecanoylphorbol Acetate co-treated with Ionomycin] results in decreased expression of NUDT1 mRNA (PMID 25613284)
- [Tetradecanoylphorbol Acetate co-treated with Ionomycin] results in decreased expression of NUDT18 mRNA (PMID 25613284)
- [Tetradecanoylphorbol Acetate co-treated with Ionomycin] results in increased expression of NUDT2 mRNA (PMID 25613284)
- [Tetradecanoylphorbol Acetate co-treated with Ionomycin] results in decreased expression of NUDT3 mRNA (PMID 25613284)
- [Tetradecanoylphorbol Acetate co-treated with Ionomycin] results in increased expression of NUDT4 mRNA (PMID 25613284)
- [Tetradecanoylphorbol Acetate co-treated with Ionomycin] affects the expression of NUDT5 mRNA (PMID 25613284)
- [Tetradecanoylphorbol Acetate co-treated with Ionomycin] results in increased expression of NUDT6 mRNA (PMID 25613284)
- [Tetradecanoylphorbol Acetate co-treated with Ionomycin] results in decreased expression of NUDT9 mRNA (PMID 25613284)
- [Tetradecanoylphorbol Acetate co-treated with Ionomycin] affects the expression of NUF2 mRNA (PMID 25613284)
- [Tetradecanoylphorbol Acetate co-treated with Ionomycin] results in increased expression of NUFIP1 mRNA (PMID 25613284)
- [Tetradecanoylphorbol Acetate co-treated with Ionomycin] results in decreased expression of NUGGC mRNA (PMID 25613284)
- [Tetradecanoylphorbol Acetate co-treated with Ionomycin] results in decreased expression of NUMB mRNA (PMID 25613284)
- [Tetradecanoylphorbol Acetate co-treated with Ionomycin] results in increased expression of NUP107 mRNA (PMID 25613284)
- [Tetradecanoylphorbol Acetate co-treated with Ionomycin] results in increased expression of NUP133 mRNA (PMID 25613284)
- [Tetradecanoylphorbol Acetate co-treated with Ionomycin] results in increased expression of NUP153 mRNA (PMID 25613284)
- [Tetradecanoylphorbol Acetate co-treated with Ionomycin] results in increased expression of NUP155 mRNA (PMID 25613284)
- [Tetradecanoylphorbol Acetate co-treated with Ionomycin] results in increased expression of NUP160 mRNA (PMID 25613284)
- [Tetradecanoylphorbol Acetate co-treated with Ionomycin] results in increased expression of NUP188 mRNA (PMID 25613284)
- [Tetradecanoylphorbol Acetate co-treated with Ionomycin] results in increased expression of NUP35 mRNA (PMID 25613284)
- [Tetradecanoylphorbol Acetate co-treated with Ionomycin] results in increased expression of NUP37 mRNA (PMID 25613284)
- [Tetradecanoylphorbol Acetate co-treated with Ionomycin] results in increased expression of NUP42 mRNA (PMID 25613284)
- [Tetradecanoylphorbol Acetate co-treated with Ionomycin] results in increased expression of NUP54 mRNA (PMID 25613284)
- [Tetradecanoylphorbol Acetate co-treated with Ionomycin] results in increased expression of NUP58 mRNA (PMID 25613284)
- [Tetradecanoylphorbol Acetate co-treated with Ionomycin] results in increased expression of NUP62CL mRNA (PMID 25613284)
- [Tetradecanoylphorbol Acetate co-treated with Ionomycin] results in increased expression of NUP85 mRNA (PMID 25613284)
- [Tetradecanoylphorbol Acetate co-treated with Ionomycin] results in increased expression of NUP88 mRNA (PMID 25613284)
- [Tetradecanoylphorbol Acetate co-treated with Ionomycin] results in increased expression of NUP93 mRNA (PMID 25613284)
- [Tetradecanoylphorbol Acetate co-treated with Ionomycin] results in increased expression of NUP98 mRNA (PMID 25613284)
- [Tetradecanoylphorbol Acetate co-treated with Ionomycin] results in increased expression of NUS1 mRNA (PMID 25613284)
- [Tetradecanoylphorbol Acetate co-treated with Ionomycin] affects the expression of NUSAP1 mRNA (PMID 25613284)
- [Tetradecanoylphorbol Acetate co-treated with Ionomycin] results in decreased expression of NXF1 mRNA (PMID 25613284)
- [Tetradecanoylphorbol Acetate co-treated with Ionomycin] results in increased expression of NXT2 mRNA (PMID 25613284)
- [Tetradecanoylphorbol Acetate co-treated with Ionomycin] results in increased expression of NYAP2 mRNA (PMID 25613284)
- [Tetradecanoylphorbol Acetate co-treated with Ionomycin] results in decreased expression of OAS2 mRNA (PMID 25613284)
- [Tetradecanoylphorbol Acetate co-treated with Ionomycin] results in decreased expression of OAS3 mRNA (PMID 25613284)
- [Tetradecanoylphorbol Acetate co-treated with Ionomycin] results in increased expression of OAT mRNA (PMID 25613284)
- [Tetradecanoylphorbol Acetate co-treated with Ionomycin] results in decreased expression of OAZ1 mRNA (PMID 25613284)
- [Tetradecanoylphorbol Acetate co-treated with Ionomycin] results in increased expression of OCIAD2 mRNA (PMID 25613284)
- [Tetradecanoylphorbol Acetate co-treated with Ionomycin] results in increased expression of OCSTAMP mRNA (PMID 25613284)
- [Tetradecanoylphorbol Acetate co-treated with Ionomycin] results in increased expression of ODC1 mRNA (PMID 25613284)
- [Tetradecanoylphorbol Acetate co-treated with Ionomycin] results in increased expression of ODF2L mRNA (PMID 25613284)
- [Tetradecanoylphorbol Acetate co-treated with Ionomycin] results in decreased expression of OGA mRNA (PMID 25613284)
- [Tetradecanoylphorbol Acetate co-treated with Ionomycin] results in increased expression of OGDH mRNA (PMID 25613284)
- [Tetradecanoylphorbol Acetate co-treated with Ionomycin] results in decreased expression of OGFRL1 mRNA (PMID 25613284)
- [Tetradecanoylphorbol Acetate co-treated with Ionomycin] results in increased expression of OIP5 mRNA (PMID 25613284)
- [Tetradecanoylphorbol Acetate co-treated with Ionomycin] results in decreased expression of OLFML2B mRNA (PMID 25613284)
- [Tetradecanoylphorbol Acetate co-treated with Ionomycin] results in increased expression of OLR1 mRNA (PMID 25613284)
- [Tetradecanoylphorbol Acetate co-treated with Ionomycin] results in increased expression of OMA1 mRNA (PMID 25613284)
- [Tetradecanoylphorbol Acetate co-treated with Ionomycin] results in increased expression of ONECUT1 mRNA (PMID 25613284)
- [Tetradecanoylphorbol Acetate co-treated with Ionomycin] results in decreased expression of OPRM1 mRNA (PMID 25613284)
- [Tetradecanoylphorbol Acetate co-treated with Ionomycin] results in increased expression of OPTN mRNA (PMID 25613284)
- [Tetradecanoylphorbol Acetate co-treated with Ionomycin] results in increased expression of ORAI1 mRNA (PMID 25613284)
- [Tetradecanoylphorbol Acetate co-treated with Ionomycin] results in increased expression of ORC2 mRNA (PMID 25613284)
- [Tetradecanoylphorbol Acetate co-treated with Ionomycin] results in increased expression of ORC3 mRNA (PMID 25613284)
- [Tetradecanoylphorbol Acetate co-treated with Ionomycin] results in increased expression of ORC4 mRNA (PMID 25613284)
- [Tetradecanoylphorbol Acetate co-treated with Ionomycin] results in increased expression of ORC6 mRNA (PMID 25613284)
- [Tetradecanoylphorbol Acetate co-treated with Ionomycin] results in decreased expression of ORM1 mRNA (PMID 25613284)
- [Tetradecanoylphorbol Acetate co-treated with Ionomycin] results in decreased expression of OSBPL1A mRNA (PMID 25613284)
- [Tetradecanoylphorbol Acetate co-treated with Ionomycin] results in decreased expression of OSBPL2 mRNA (PMID 25613284)
- [Tetradecanoylphorbol Acetate co-treated with Ionomycin] results in increased expression of OSBPL3 mRNA (PMID 25613284)
- [Tetradecanoylphorbol Acetate co-treated with Ionomycin] results in decreased expression of OSBPL6 mRNA (PMID 25613284)
- [Tetradecanoylphorbol Acetate co-treated with Ionomycin] results in decreased expression of OSBPL9 mRNA (PMID 25613284)
- [Tetradecanoylphorbol Acetate co-treated with Ionomycin] results in increased expression of OSCAR mRNA (PMID 25613284)
- [Tetradecanoylphorbol Acetate co-treated with Ionomycin] results in decreased expression of OSCP1 mRNA (PMID 25613284)
- [Tetradecanoylphorbol Acetate co-treated with Ionomycin] affects the expression of OSER1 mRNA (PMID 25613284)
- [Tetradecanoylphorbol Acetate co-treated with Ionomycin] results in decreased expression of OSGIN1 mRNA (PMID 25613284)
- [Tetradecanoylphorbol Acetate co-treated with Ionomycin] results in increased expression of OSGIN2 mRNA (PMID 25613284)
- [Tetradecanoylphorbol Acetate co-treated with Ionomycin] results in increased expression of OSM mRNA (PMID 25613284)
- [Tetradecanoylphorbol Acetate co-treated with Ionomycin] results in increased expression of OSTC mRNA (PMID 25613284)
- [Tetradecanoylphorbol Acetate co-treated with Ionomycin] results in decreased expression of OSTF1 mRNA (PMID 25613284)
- [Tetradecanoylphorbol Acetate co-treated with Ionomycin] results in decreased expression of OSTM1 mRNA (PMID 25613284)
- [Tetradecanoylphorbol Acetate co-treated with Ionomycin] results in increased expression of OTC mRNA (PMID 25613284)
- [Tetradecanoylphorbol Acetate co-treated with Ionomycin] results in increased expression of OTUB2 mRNA (PMID 25613284)
- [Tetradecanoylphorbol Acetate co-treated with Ionomycin] results in increased expression of OTUD4 mRNA (PMID 25613284)
- [Tetradecanoylphorbol Acetate co-treated with Ionomycin] results in decreased expression of OTUD6A mRNA (PMID 25613284)
- [Tetradecanoylphorbol Acetate co-treated with Ionomycin] results in increased expression of OTUD6B mRNA (PMID 25613284)
- [Tetradecanoylphorbol Acetate co-treated with Ionomycin] results in decreased expression of OTULIN mRNA (PMID 25613284)
- [Tetradecanoylphorbol Acetate co-treated with Ionomycin] results in decreased expression of OTULINL mRNA (PMID 25613284)
- [Tetradecanoylphorbol Acetate co-treated with Ionomycin] results in increased expression of OVCA2 mRNA (PMID 25613284)
- [Tetradecanoylphorbol Acetate co-treated with Ionomycin] results in decreased expression of OVGP1 mRNA (PMID 25613284)
- [Tetradecanoylphorbol Acetate co-treated with Ionomycin] results in increased expression of OXCT1 mRNA (PMID 25613284)
- [Tetradecanoylphorbol Acetate co-treated with Ionomycin] results in decreased expression of OXSM mRNA (PMID 25613284)
- [Tetradecanoylphorbol Acetate co-treated with Ionomycin] results in increased expression of OXT mRNA (PMID 25613284)
- [Tetradecanoylphorbol Acetate co-treated with Ionomycin] results in decreased expression of P2RX4 mRNA (PMID 25613284)
- [Tetradecanoylphorbol Acetate co-treated with Ionomycin] results in decreased expression of P2RX7 mRNA (PMID 25613284)
- [Tetradecanoylphorbol Acetate co-treated with Ionomycin] results in decreased expression of P2RY12 mRNA (PMID 25613284)
- [Tetradecanoylphorbol Acetate co-treated with Ionomycin] results in decreased expression of P2RY13 mRNA (PMID 25613284)
- [Tetradecanoylphorbol Acetate co-treated with Ionomycin] results in decreased expression of P2RY14 mRNA (PMID 25613284)
- [Tetradecanoylphorbol Acetate co-treated with Ionomycin] results in increased expression of P4HA2 mRNA (PMID 25613284)
- [Tetradecanoylphorbol Acetate co-treated with Ionomycin] results in decreased expression of P4HTM mRNA (PMID 25613284)
- [Tetradecanoylphorbol Acetate co-treated with Ionomycin] results in increased expression of PA2G4 mRNA (PMID 25613284)
- [Tetradecanoylphorbol Acetate co-treated with Ionomycin] results in decreased expression of PABIR1 mRNA (PMID 25613284)
- [Tetradecanoylphorbol Acetate co-treated with Ionomycin] results in increased expression of PABPC4 mRNA (PMID 25613284)
- [Tetradecanoylphorbol Acetate co-treated with Ionomycin] results in increased expression of PABPN1 mRNA (PMID 25613284)
- [Tetradecanoylphorbol Acetate co-treated with Ionomycin] results in decreased expression of PACS1 mRNA (PMID 25613284)
- [Tetradecanoylphorbol Acetate co-treated with Ionomycin] results in increased expression of PADI2 mRNA (PMID 25613284)
- [Tetradecanoylphorbol Acetate co-treated with Ionomycin] results in increased expression of PAFAH1B2 mRNA (PMID 25613284)
- [Tetradecanoylphorbol Acetate co-treated with Ionomycin] affects the expression of PAFAH1B3 mRNA (PMID 25613284)
- [Tetradecanoylphorbol Acetate co-treated with Ionomycin] results in decreased expression of PAFAH2 mRNA (PMID 25613284)
- [Tetradecanoylphorbol Acetate co-treated with Ionomycin] results in decreased expression of PAGR1 mRNA (PMID 25613284)
- [Tetradecanoylphorbol Acetate co-treated with Ionomycin] results in increased expression of PAIP1 mRNA (PMID 25613284)
- [Tetradecanoylphorbol Acetate co-treated with Ionomycin] results in increased expression of PAK1IP1 mRNA (PMID 25613284)
- [Tetradecanoylphorbol Acetate co-treated with Ionomycin] results in increased expression of PAK6 mRNA (PMID 25613284)
- [Tetradecanoylphorbol Acetate co-treated with Ionomycin] results in increased expression of PALB2 mRNA (PMID 25613284)
- [Tetradecanoylphorbol Acetate co-treated with Ionomycin] results in decreased expression of PALLD mRNA (PMID 25613284)
- [Tetradecanoylphorbol Acetate co-treated with Ionomycin] results in increased expression of PALS2 mRNA (PMID 25613284)
- [Tetradecanoylphorbol Acetate co-treated with Ionomycin] results in decreased expression of PAM mRNA (PMID 25613284)
- [Tetradecanoylphorbol Acetate co-treated with Ionomycin] results in increased expression of PAM16 mRNA (PMID 25613284)
- [Tetradecanoylphorbol Acetate co-treated with Ionomycin] results in decreased expression of PAN2 mRNA (PMID 25613284)
- [Tetradecanoylphorbol Acetate co-treated with Ionomycin] results in decreased expression of PAN3 mRNA (PMID 25613284)
- [Tetradecanoylphorbol Acetate co-treated with Ionomycin] results in decreased expression of PANK2 mRNA (PMID 25613284)
- [Tetradecanoylphorbol Acetate co-treated with Ionomycin] results in decreased expression of PAOX mRNA (PMID 25613284)
- [Tetradecanoylphorbol Acetate co-treated with Ionomycin] results in decreased expression of PAPLN mRNA (PMID 25613284)
- [Tetradecanoylphorbol Acetate co-treated with Ionomycin] results in increased expression of PAPOLA mRNA (PMID 25613284)
- [Tetradecanoylphorbol Acetate co-treated with Ionomycin] results in decreased expression of PAPSS1 mRNA (PMID 25613284)
- [Tetradecanoylphorbol Acetate co-treated with Ionomycin] results in decreased expression of PAPSS2 mRNA (PMID 25613284)
- [Tetradecanoylphorbol Acetate co-treated with Ionomycin] results in decreased expression of PAQR5 mRNA (PMID 25613284)
- [Tetradecanoylphorbol Acetate co-treated with Ionomycin] results in decreased expression of PAQR7 mRNA (PMID 25613284)
- [Tetradecanoylphorbol Acetate co-treated with Ionomycin] results in decreased expression of PARD3 mRNA (PMID 25613284)
- [Tetradecanoylphorbol Acetate co-treated with Ionomycin] results in increased expression of PARL mRNA (PMID 25613284)
- [Tetradecanoylphorbol Acetate co-treated with Ionomycin] results in decreased expression of PARM1 mRNA (PMID 25613284)
- [Tetradecanoylphorbol Acetate co-treated with Ionomycin] results in decreased expression of PARN mRNA (PMID 25613284)
- [Tetradecanoylphorbol Acetate co-treated with Ionomycin] results in increased expression of PARP1 mRNA (PMID 25613284)
- [Tetradecanoylphorbol Acetate co-treated with Ionomycin] results in increased expression of PARP11 mRNA (PMID 25613284)
- [Tetradecanoylphorbol Acetate co-treated with Ionomycin] results in decreased expression of PARP12 mRNA (PMID 25613284)
